(R)-pantothenate biosynthesis in Helicobacter pylori (strain Shi470)

Class: Cofactor biosynthesis

Sub-pathway: (R)-pantoate from 3-methyl-2-oxobutanoate
Step 1 of 2: 3-methyl-2-oxobutanoate hydroxymethyltransferase, gene panB (HPSH_02030), UniProt B2USM4, EC 2.1.2.11
  (6R)-5,10-methylene-5,6,7,8-tetrahydrofolate + 3-methyl-2-oxobutanoate + H2O = 2-dehydropantoate + (6S)-5,6,7,8-tetrahydrofolate [RHEA:11824]
  Cofactors: Mg(2+)
  Location: Cytoplasm
  Evidence for the pathway: by sequence model

Sub-pathway: beta-alanine from L-aspartate
Step 1 of 1: Aspartate 1-decarboxylase, gene panD (HPSH_00170), UniProt B2UW36, EC 4.1.1.11
  L-aspartate + H(+) = beta-alanine + CO2 [RHEA:19497]
  Cofactors: pyruvate
  Location: Cytoplasm
  Function: Catalyzes the pyruvoyl-dependent decarboxylation of aspartate to produce beta-alanine.
  Evidence for the pathway: by sequence model

Sub-pathway: (R)-pantothenate from (R)-pantoate and beta-alanine
Step 1 of 1: Pantothenate synthetase, gene panC (HPSH_00030), UniProt B2UW10, EC 6.3.2.1
  (R)-pantoate + beta-alanine + ATP = (R)-pantothenate + AMP + diphosphate + H(+) [RHEA:10912]
  Location: Cytoplasm
  Function: Catalyzes the condensation of pantoate with beta-alanine in an ATP-dependent reaction via a pantoyl-adenylate intermediate.
  Evidence for the pathway: by sequence model
